branched-chain-2-oxoacid decarboxylase
Rhea reaction RHEA:54360

Enzyme classification: EC 4.1.1.72, branched-chain-2-oxoacid decarboxylase
Equation: 4-methyl-2-oxopentanoate + H(+) = 3-methylbutanal + CO2
Left side:
- 4-methyl-2-oxopentanoate: CHEBI:17865; formula C6H9O3, charge -1; SMILES CC(C)CC(=O)C(=O)[O-]
- H(+) [hydron]: CHEBI:15378; formula H, charge 1; SMILES [H+]
Right side:
- 3-methylbutanal: CHEBI:16638; formula C5H10O, charge 0; SMILES CC(C)CC=O
- CO2 [carbon dioxide]: CHEBI:16526; formula CO2, charge 0; SMILES O=C=O
Reaction SMILES (left to right): CC(C)CC(=O)C(=O)[O-].[H+]>>[H]C(=O)CC(C)C.O=C=O
Status: approved, chemically balanced.
Gene Ontology function: GO:0004737 pyruvate decarboxylase activity
Cross-references: MetaCyc RXN-7692
Specific form of: a 2-oxocarboxylate + H(+) = an aldehyde + CO2 (RHEA:11628)

Enzymes curated in Swiss-Prot (2 proteins, 1 organisms):
- Saccharomyces cerevisiae (strain ATCC 204508 / S288c) (Baker's yeast): ARO10, Transaminated amino acid decarboxylase (Q06408; experimental; PMID:12499363); THI3, Thiamine metabolism regulatory protein THI3 (Q07471; experimental; PMID:9341119)

Literature: PMID:9748245
